Causal activity model. Organism: Homo sapiens.

1. 1-phosphatidylinositol 4-kinase activity, enabled by PI4K2A [direct assay: PMID 11279162]
   1-phosphatidyl-1D-myo-inositol(1-) (located in lysosomal membrane) => 1-phosphatidyl-1D-myo-inositol 4-phosphate(3-) (located in lysosomal membrane) [PMID 11279162]
   occurs in: lysosomal membrane [PMID 36071159]
   part of: lysosomal membrane organization [PMID 36071159]

2. phosphatidylserine-phosphatidylinositol-4-phosphate exchange activity, enabled by intermembrane lipid transporter complex (made of OSBPL11, OSBPL9) [direct assay: PMID 36071159]
   1-phosphatidyl-1D-myo-inositol 4-phosphate(3-) (located in lysosomal membrane) + 3-sn-phosphatidyl-L-serine(1-) (located in endoplasmic reticulum membrane) => 3-sn-phosphatidyl-L-serine(1-) (located in lysosomal membrane) + 1-phosphatidyl-1D-myo-inositol 4-phosphate(3-) (located in endoplasmic reticulum membrane) [PMID 36071159]
   occurs in: endoplasmic reticulum-lysosome membrane contact site [PMID 36071159]
   part of: lysosomal membrane organization [PMID 36071159]

3. phosphatidylethanolamine transfer activity, enabled by ATG2A [direct assay: PMID 36071159]
   1,2-diacyl-sn-glycero-3-phosphoethanolamine zwitterion (located in cytoplasmic side of endoplasmic reticulum membrane) => 1,2-diacyl-sn-glycero-3-phosphoethanolamine zwitterion (located in lysosomal membrane) [PMID 36071159]
   occurs in: endoplasmic reticulum-lysosome membrane contact site [PMID 36071159]
   part of: lysosomal membrane organization [PMID 36071159]
   small-molecule activator (+): 3-sn-phosphatidyl-L-serine(1-) (located in lysosomal membrane)

Gene products: ATG2A, OSBPL11, OSBPL9, PI4K2A

Model: Lysosomal membrane repair via PS-stimulated ATG2A lipid transfer (Human)
Curated with GO AI HUB. Rapid lysosomal membrane repair (PITT pathway, PMID:36071159): PI4K2A makes PI4P on damaged lysosomes, the ORP9-ORP11 complex exchanges it for ER phosphatidylserine, and lysosomal PS stimulates ATG2A ER-to-lysosome lipid transfer.